Transport systems of one family in the Transporter Classification Database ().

Putative phage spanin of 135 aas and 1 N-terminal TMS.
  Example: PPS of Shewanella baltica (strain OS195)
  Protein: A9L3D2 - Phage spanin Rz - Shewanella baltica (strain OS195) - 1 TMS

Uncharacterized protein of 165 aas with one N-terminal TMS.
  Example: UP of Pseudomonas cavernicola
  Protein: WP_119953989.1 - hypothetical protein - Pseudomonas cavernicola - 1 TMS

Putative phage spanin of 159 aas and 1 N-terminal TMS. DUF4670 domain-containing protein.
  Example: PPS of Burkholderiaceae bacterium
  Protein: MBW6496319.1 - MAG: DUF4670 domain-containing protein - Burkholderiaceae bacterium - 1 TMS

Putative phage spanin of Candidatus Saccharibacteria bacterium of 149 aas and 1 N-terminal TMS.
  Example: Spanin of Candidatus Saccharibacteria bacterium
  Protein: MCA9325799.1 - MAG: hypothetical protein KDA23_07135 - Candidatus Saccharibacteria bacterium - 1 TMS

Putative phage spanin of 130 aas and 1 N-terminal TMS.
  Example: PSS of Olespira antarctica RB

Uncharacterized protein of 144 aas and 1 N-terminal TMS.
  Example: UP of a proteobacterium: a Solemya velum gill symbiont

Protein: R4YRL6 - Phage spanin Rz - Oleispira antarctica RB-8 - 1 TMS

Protein: WP_043117202.1 - hypothetical protein - Solemya velum gill symbiont - 1 TMS

Protein: WP_092992935.1

Protein: MDH3354279.1

Protein: PSF14180.1

Protein: WP_187408070.1

Together, these records describe Putative Phage Spanin 15 (Spanin15) Family (TC 1.M.15).